EC 2.8.2.14: bile-salt sulfotransferase (BRENDA) (part 2 of 3)

Ki:
- inhibition kinetics and modeling, detailed overview; Homo sapiens [Bansal 2019]
- 0.0002 mM for adenosine-3',5'-diphosphate (pH 6.5, 37°C); Homo sapiens [Chen 1985]
- 0.0002 mM for bazedoxifene (liver cytosol, pH 7.4, 37°C, substrate lithocholic acid, noncompetitive inhibition); Homo sapiens [Bansal 2019]
- 0.0005 mM for raloxifene (liver cytosol, pH 7.4, 37°C, substrate lithocholic acid, noncompetitive inhibition); Homo sapiens [Bansal 2019]
- 0.0006 mM for 3-ketolithocholate (pH 6.5, 37°C); Homo sapiens [Chen 1985]
- 0.0008 mM for arzoxifene (liver cytosol, pH 7.4, 37°C, substrate lithocholic acid, mixed inhibition); Homo sapiens [Bansal 2019]
- 0.0008 mM for lasofoxifene (liver cytosol, pH 7.4, 37°C, substrate lithocholic acid, noncompetitive inhibition); Homo sapiens [Bansal 2019]
- 0.0022 mM for glycolithocholate (pH 6.5, 37°C); Homo sapiens [Chen 1985]
- 0.0033 mM for 3-ketolithocholate (pH 6.5, 37°C); Rattus norvegicus [Kane 1991]
- 0.0046 mM for droloxifene (liver cytosol, pH 7.4, 37°C, substrate lithocholic acid, mixed inhibition); Homo sapiens [Bansal 2019]
- 0.0057 mM for lithocholic acid (liver cytosol, pH 7.4, 37°C); Homo sapiens [Bansal 2019]
- 0.0058 mM for clomifene (liver cytosol, pH 7.4, 37°C, substrate lithocholic acid, competitive inhibition); Homo sapiens [Bansal 2019]
- 0.0081 mM for taurolithocholic acid (liver cytosol, pH 7.4, 37°C); Homo sapiens [Bansal 2019]
- 0.0096 mM for glycolithocholic acid (recombinant SULT2A1, pH 7.4, 37°C); Homo sapiens [Bansal 2019]
- 0.0123 mM for glycolithocholic acid (liver cytosol, pH 7.4, 37°C); Homo sapiens [Bansal 2019]
- 0.026 mM for isolithocholate (pH 6.5, 37°C); Rattus norvegicus [Chen 1978]
- 0.0391 mM for lithocholic acid (recombinant SULT2A1, pH 7.4, 37°C); Homo sapiens [Bansal 2019]

IC50:
- 0.00006 mM for bazedoxifene N-oxide (liver cytosol, pH 7.4, 37°C, substrate lithocholic acid); Homo sapiens [Bansal 2019]
- 0.00008 mM for arzoxifene (liver cytosol, pH 7.4, 37°C, substrate taurolithocholic acid); Homo sapiens [Bansal 2019]
- 0.00013 mM for bazedoxifene (liver cytosol, pH 7.4, 37°C, substrate taurolithocholic acid); Homo sapiens [Bansal 2019]
- 0.00016 mM for des(1-azepanyl)ethylbazedoxifene (liver cytosol, pH 7.4, 37°C, substrate lithocholic acid); Homo sapiens [Bansal 2019]
- 0.00018 mM for raloxifene (liver cytosol, pH 7.4, 37°C, substrate taurolithocholic acid); Homo sapiens [Bansal 2019]
- 0.0002 mM for arzoxifene (liver cytosol, pH 7.4, 37°C, substrate glycolithocholic acid); Homo sapiens [Bansal 2019]
- 0.00021 mM for bazedoxifene (liver cytosol, pH 7.4, 37°C, substrate lithocholic acid); Homo sapiens [Bansal 2019]
- 0.00025 mM for lasofoxifene (liver cytosol, pH 7.4, 37°C, substrate taurolithocholic acid); Homo sapiens [Bansal 2019]
- 0.00028 mM for raloxifene (liver cytosol, pH 7.4, 37°C, substrate lithocholic acid); Homo sapiens [Bansal 2019]
- 0.00029 mM for arzoxifene (liver cytosol, pH 7.4, 37°C, substrate lithocholic acid); Homo sapiens [Bansal 2019]
- 0.00029 mM for bazedoxifene (liver cytosol, pH 7.4, 37°C, substrate glycolithocholic acid); Homo sapiens [Bansal 2019]
- 0.00041 mM for raloxifene (liver cytosol, pH 7.4, 37°C, substrate glycolithocholic acid); Homo sapiens [Bansal 2019]
- 0.0005 mM for lasofoxifene (liver cytosol, pH 7.4, 37°C, substrate glycolithocholic acid); Homo sapiens [Bansal 2019]
- 0.00075 mM for droloxifene (liver cytosol, pH 7.4, 37°C, substrate taurolithocholic acid); Homo sapiens [Bansal 2019]
- 0.001 mM for lasofoxifene (liver cytosol, pH 7.4, 37°C, substrate lithocholic acid); Homo sapiens [Bansal 2019]
- 0.0014 mM for cis-4-(1,2,3,4-tetrahydro-6-methoxy-2-phenyl-1-naphthalenyl)phenol (liver cytosol, pH 7.4, 37°C, substrate lithocholic acid); Homo sapiens [Bansal 2019]
- 0.0014 mM for nafoxidine (liver cytosol, pH 7.4, 37°C, substrate taurolithocholic acid); Homo sapiens [Bansal 2019]
- 0.0015 mM for clomifene (liver cytosol, pH 7.4, 37°C, substrate taurolithocholic acid); Homo sapiens [Bansal 2019]
- 0.0015 mM for droloxifene (liver cytosol, pH 7.4, 37°C, substrate glycolithocholic acid); Homo sapiens [Bansal 2019]
- 0.0015 mM for droloxifene (liver cytosol, pH 7.4, 37°C, substrate lithocholic acid); Homo sapiens [Bansal 2019]
- 0.0018 mM for 4'-hydroxytoremifene (liver cytosol, pH 7.4, 37°C, substrate lithocholic acid); Homo sapiens [Bansal 2019]
- 0.0023 mM for ospemifene (liver cytosol, pH 7.4, 37°C, substrate taurolithocholic acid); Homo sapiens [Bansal 2019]
- 0.00255 mM for ospemifene (liver cytosol, pH 7.4, 37°C, substrate glycolithocholic acid); Homo sapiens [Bansal 2019]
- 0.0029 mM for 7-methoxylasofoxifene (liver cytosol, pH 7.4, 37°C, substrate lithocholic acid); Homo sapiens [Bansal 2019]
- 0.003 mM for ospemifene (liver cytosol, pH 7.4, 37°C, substrate lithocholic acid); Homo sapiens [Bansal 2019]
- 0.0032 mM for clomifene (liver cytosol, pH 7.4, 37°C, substrate lithocholic acid); Homo sapiens [Bansal 2019]
- 0.0032 mM for toremifene (liver cytosol, pH 7.4, 37°C, substrate taurolithocholic acid); Homo sapiens [Bansal 2019]
- 0.0036 mM for clomifene (liver cytosol, pH 7.4, 37°C, substrate glycolithocholic acid); Homo sapiens [Bansal 2019]
- 0.0044 mM for 4-hydroxytoremifene (liver cytosol, pH 7.4, 37°C, substrate lithocholic acid); Homo sapiens [Bansal 2019]
- 0.0066 mM for nafoxidine (liver cytosol, pH 7.4, 37°C, substrate glycolithocholic acid); Homo sapiens [Bansal 2019]
- 0.007 mM for acolbifene (liver cytosol, pH 7.4, 37°C, substrate taurolithocholic acid); Homo sapiens [Bansal 2019]
- 0.0092 mM for toremifene (liver cytosol, pH 7.4, 37°C, substrate lithocholic acid); Homo sapiens [Bansal 2019]
- 0.0101 mM for acolbifene (liver cytosol, pH 7.4, 37°C, substrate glycolithocholic acid); Homo sapiens [Bansal 2019]
- 0.0101 mM for tamoxifen (liver cytosol, pH 7.4, 37°C, substrate taurolithocholic acid); Homo sapiens [Bansal 2019]
- 0.011 mM for toremifene (liver cytosol, pH 7.4, 37°C, substrate glycolithocholic acid); Homo sapiens [Bansal 2019]
- 0.0122 mM for nafoxidine (liver cytosol, pH 7.4, 37°C, substrate lithocholic acid); Homo sapiens [Bansal 2019]
- 0.0129 mM for acolbifene (liver cytosol, pH 7.4, 37°C, substrate lithocholic acid); Homo sapiens [Bansal 2019]
- 0.0129 mM for N-desmethyl-4-hydroxytoremifene (liver cytosol, pH 7.4, 37°C, substrate lithocholic acid); Homo sapiens [Bansal 2019]
- 0.0137 mM for tamoxifen (liver cytosol, pH 7.4, 37°C, substrate glycolithocholic acid); Homo sapiens [Bansal 2019]
- 0.0163 mM for tamoxifen (liver cytosol, pH 7.4, 37°C, substrate lithocholic acid); Homo sapiens [Bansal 2019]
- 0.0184 mM for N-desmethyltoremifene (liver cytosol, pH 7.4, 37°C, substrate lithocholic acid); Homo sapiens [Bansal 2019]

KM:
- 0.00034 mM for lithocholic acid (recombinant SULT2A1, pH 7.4, 37°C); Homo sapiens [Bansal 2019]
- 0.0004 mM for taurolithocholic acid (liver cytosol, pH 7.4, 37°C); Homo sapiens [Bansal 2019]
- 0.00048 mM for glycolithocholic acid (recombinant SULT2A1, pH 7.4, 37°C); Homo sapiens [Bansal 2019]
- 0.0007 mM for 3'-phosphoadenylylsulfate (pH 6.5, 37°C); Homo sapiens [Chen 1985]
- 0.00099 mM for glycolithocholic acid (liver cytosol, pH 7.4, 37°C); Homo sapiens [Bansal 2019]
- 0.0011 mM for lithocholic acid (liver cytosol, pH 7.4, 37°C); Homo sapiens [Bansal 2019]
- 0.0012 mM for cholic acid (pH 6.3, 37°C, recombinant wild-type enzyme); Mus musculus [Shimohira 2018]
- 0.0014 mM for 3'-phosphoadenylylsulfate (pH 6.5, 37°C); Cavia porcellus [Chen 1982]
- 0.0014 mM for dehydroepiandrosterone (isoform SULT2A1, in 50 mM Tris/HCl buffer, pH 7.4, 1 mM dithiothreitol, 5 mM MgCl2, and 1 mg/ml bovine serum albumin, at 37°C); Homo sapiens [Senggunprai 2009]
- 0.0018 mM for glycolithocholate (pH 7.5, 37°C); Homo sapiens [Loeoef 1980]
- 0.00186 mM for taurine conjugated lithocholate (apparent value, in 50 mM NaH2PO4 buffer (pH 5.5), 2 mM MgCl2, at 37°C); Homo sapiens [Huang 2010]
- 0.00192 mM for glycine conjugated lithocholate (apparent value, in 50 mM NaH2PO4 buffer (pH 5.5), 2 mM MgCl2, at 37°C); Homo sapiens [Huang 2010]
- 0.002 mM for 3'-phosphoadenylylsulfate (pH 6.5, 37°C); Rattus norvegicus [Chen 1978]
- 0.002 mM for glycolithocholate (pH 6.5, 37°C); Homo sapiens [Chen 1985]
- 0.002 mM for lithocholate (pH 6.8, 37°C); Homo sapiens [Loeoef 1978]
- 0.00202 mM for lithocholate (apparent value, in 50 mM NaH2PO4 buffer (pH 5.5), 2 mM MgCl2, at 37°C); Homo sapiens [Huang 2010]
- 0.00202 mM for lithocholic acid (apparent value, at pH 5.5 and 7.4, at 37°C); Homo sapiens [Huang 2010]
- 0.0024 mM for 5-cholenic acid-3beta-ol (pH 6.5, 37°C); Homo sapiens [Chen 1985]
- 0.0025 mM for lithocholate (pH 6.5, 37°C); Homo sapiens [Chen 1985]
- 0.0028 mM for glycolithocholate (pH 7.5, 37°C); Homo sapiens [Obinata 1994]
- 0.0033 mM for 3'-phosphoadenylylsulfate; Homo sapiens [Loeoef 1980]
- 0.0033 mM for glycolithocholate (pH 6.8, 37°C); Homo sapiens [Loeoef 1978]
- 0.00383 mM for dehydroepiandrosterone (apparent value, at pH 5.5 and 7.4, at 37°C); Homo sapiens [Huang 2010]
- 0.00383 mM for dehydroepiandrosterone (apparent value, in 50 mM NaH2PO4 buffer (pH 5.5), 2 mM MgCl2, at 37°C); Homo sapiens [Huang 2010]
- 0.004 mM for 3'-phosphoadenylylsulfate; Heterodontus portusjacksoni [Macrides 1994]
- 0.008 mM for 3'-phosphoadenylylsulfate; Rattus norvegicus [Chen 1977]
- 0.008 mM for 3'-phosphoadenylylsulfate (pH 6.5, 37°C); Rattus norvegicus [Chen 1981]
- 0.00836 mM for lithocholate (in 50 mM Mops buffer at pH 7.0, at 37°C); Homo sapiens [Kurogi 2011]
- 0.00886 mM for deoxycholate (apparent value, in 50 mM NaH2PO4 buffer (pH 5.5), 2 mM MgCl2, at 37°C); Homo sapiens [Huang 2010]
- 0.00886 mM for deoxycholic acid (apparent value, at pH 5.5 and 7.4, at 37°C); Homo sapiens [Huang 2010]
- 0.00993 mM for taurine conjugated ursodeoxycholate (apparent value, in 50 mM NaH2PO4 buffer (pH 5.5), 2 mM MgCl2, at 37°C); Homo sapiens [Huang 2010]
- 0.0115 mM for 3'-phosphoadenylylsulfate (pH 7.5, 37°C); Homo sapiens [Obinata 1994]
- 0.01286 mM for ursodeoxycholate (apparent value, in 50 mM NaH2PO4 buffer (pH 5.5), 2 mM MgCl2, at 37°C); Homo sapiens [Huang 2010]
- 0.01286 mM for Ursodeoxycholic acid (apparent value, at pH 5.5 and 7.4, at 37°C); Homo sapiens [Huang 2010]
- 0.014 mM for 5beta-scymnol; Heterodontus portusjacksoni [Macrides 1994]
- 0.01566 mM for chenodeoxycholate (apparent value, in 50 mM NaH2PO4 buffer (pH 5.5), 2 mM MgCl2, at 37°C); Homo sapiens [Huang 2010]
- 0.01566 mM for chenodeoxycholic acid (apparent value, at pH 5.5 and 7.4, at 37°C); Homo sapiens [Huang 2010]
- 0.01836 mM for taurine conjugated deoxycholate (apparent value, in 50 mM NaH2PO4 buffer (pH 5.5), 2 mM MgCl2, at 37°C); Homo sapiens [Huang 2010]
- 0.02 mM for glycolithocholate (pH 6.5, 37°C); Rattus norvegicus [Chen 1978]
- 0.02 mM for taurolithocholate (pH 6.5, 37°C); Rattus norvegicus [Chen 1978]
- 0.025 mM for 3alpha-7alpha-chenodeoxycholic acid (pH 6.5, 37°C); Homo sapiens [Chen 1985]
- 0.03673 mM for glycochenodeoxycholate (in 50 mM Mops buffer at pH 7.0, at 37°C); Homo sapiens [Kurogi 2011]
- 0.0423 mM for chenodeoxycholate (in 50 mM Mops buffer at pH 7.0, at 37°C); Homo sapiens [Kurogi 2011]
- 0.04509 mM for taurine conjugated chenodeoxycholate (apparent value, in 50 mM NaH2PO4 buffer (pH 5.5), 2 mM MgCl2, at 37°C); Homo sapiens [Huang 2010]
- 0.04899 mM for glycine conjugated chenodeoxycholate (apparent value, in 50 mM NaH2PO4 buffer (pH 5.5), 2 mM MgCl2, at 37°C); Homo sapiens [Huang 2010]
- 0.04938 mM for Petromyzonol (in 50 mM Mops buffer at pH 7.0, at 37°C); Homo sapiens [Kurogi 2011]
- 0.04957 mM for glycine conjugated ursodeoxycholate (apparent value, in 50 mM NaH2PO4 buffer (pH 5.5), 2 mM MgCl2, at 37°C); Homo sapiens [Huang 2010]
- 0.05 mM for taurolithocholate; Rattus norvegicus [Chen 1977]
- 0.05 mM for taurolithocholate (pH 6.5, 37°C); Rattus norvegicus [Chen 1981]
- 0.05459 mM for glycine conjugated deoxycholate (apparent value, in 50 mM NaH2PO4 buffer (pH 5.5), 2 mM MgCl2, at 37°C); Homo sapiens [Huang 2010]
- 0.071 mM for 3alpha,7alpha,12alpha-cholic acid (pH 6.5, 37°C); Homo sapiens [Chen 1985]
- 0.077 mM for taurolithocholate (pH 6.5, 37°C); Cavia porcellus [Chen 1982]
- 0.1859 mM for cholic acid (pH 6.3, 37°C, recombinant mutant H48N); Mus musculus [Shimohira 2018]
- 0.3935 mM for cholic acid (pH 6.3, 37°C, recombinant mutant L99H); Mus musculus [Shimohira 2018]

Specific activity:
- continuous fluorimetric assay for alcohol sulfotransferase whoses sensitivity is comparable to that of the end-point radioactive assay. Assay procedure can be adapted for high-throughput assay using a microplate reader; Homo sapiens [Chen 2005]
- 0.00079 µmol/min/mg (using hyodeoxycholate as substrate, in 50 mM Mops buffer at pH 7.0, at 37°C); Homo sapiens [Kurogi 2011]
- 0.00163 µmol/min/mg; Homo sapiens [Loeoef 1980]
- 0.00248 µmol/min/mg (using allochloate as substrate, in 50 mM Mops buffer at pH 7.0, at 37°C); Homo sapiens [Kurogi 2011]
- 0.00248 µmol/min/mg (using taurochenodeoxycholate as substrate, in 50 mM Mops buffer at pH 7.0, at 37°C); Homo sapiens [Kurogi 2011]
- 0.0028 µmol/min/mg (using glycochenodeoxycholate as substrate, in 50 mM Mops buffer at pH 7.0, at 37°C); Homo sapiens [Kurogi 2011]
- 0.00354 µmol/min/mg (using chenodeoxycholate as substrate, in 50 mM Mops buffer at pH 7.0, at 37°C); Homo sapiens [Kurogi 2011]
- 0.00359 µmol/min/mg (using petromyzonol as substrate, in 50 mM Mops buffer at pH 7.0, at 37°C); Homo sapiens [Kurogi 2011]
- 0.0049 µmol/min/mg (kidney enzyme); Rattus norvegicus [Chen 1978]
- 0.00492 µmol/min/mg (using ursodeoxycholate as substrate, in 50 mM Mops buffer at pH 7.0, at 37°C); Homo sapiens [Kurogi 2011]
- 0.00819 µmol/min/mg (using deoxycholate as substrate, in 50 mM Mops buffer at pH 7.0, at 37°C); Homo sapiens [Kurogi 2011]
- 0.0164 µmol/min/mg; Rattus norvegicus [Chen 1981]
- 0.018 µmol/min/mg; Homo sapiens [Chen 1985]
- 0.0216 µmol/min/mg; Cavia porcellus [Chen 1982]
- 0.02361 µmol/min/mg (using lithocholate as substrate, in 50 mM Mops buffer at pH 7.0, at 37°C); Homo sapiens [Kurogi 2011]
- 11.6 µmol/min/mg (pH 6.3, 37°C, purified recombinant enzyme mutant L99H, substrate glycocholic acid); Mus musculus [Shimohira 2018]
- 1154.3-1287.4 µmol/min/mg (pH 5.5, 37°C, purified recombinant wild-type enzyme, substrate chenodeoxycholic acid); Mus musculus [Feng 2017]
- 1294.7 µmol/min/mg (pH 5.5, 37°C, purified recombinant wild-type enzyme, substrate taurochenodeoxycholic acid); Mus musculus [Feng 2017]
- 1380.2 µmol/min/mg (pH 5.5, 37°C, purified recombinant wild-type enzyme, substrate glycochenodeoxycholic acid); Mus musculus [Feng 2017]
- 155.85 µmol/min/mg (pH 5.5, 37°C, purified recombinant wild-type enzyme, substrate beta-muricholic acid); Mus musculus [Feng 2017]
- 26.3 µmol/min/mg (pH 6.3, 37°C, purified recombinant enzyme mutant L99H, substrate cholic acid); Mus musculus [Shimohira 2018]
- 274.1 µmol/min/mg (pH 5.5, 37°C, purified recombinant wild-type enzyme, substrate ursodeoxycholic acid); Mus musculus [Feng 2017]
- 38.1 µmol/min/mg (pH 6.3, 37°C, purified recombinant wild-type enzyme, substrate chenodeoxycholic acid); Mus musculus [Shimohira 2018]
- 485.1-720.7 µmol/min/mg (pH 5.5, 37°C, purified recombinant wild-type enzyme, substrate taurocholic acid); Mus musculus [Feng 2017]
- 579-652.3 µmol/min/mg (pH 5.5, 37°C, purified recombinant wild-type enzyme, substrate cholic acid); Mus musculus [Feng 2017]
- 6.31 µmol/min/mg (pH 6.3, 37°C, purified recombinant wild-type enzyme, substrate ursodeoxycholic acid); Mus musculus [Shimohira 2018]
- 649.9-960.1 µmol/min/mg (pH 5.5, 37°C, purified recombinant wild-type enzyme, substrate glycocholic acid); Mus musculus [Feng 2017]
- 7.43 µmol/min/mg (pH 6.3, 37°C, purified recombinant enzyme mutant H48N, substrate cholic acid); Mus musculus [Shimohira 2018]
- 70.7 µmol/min/mg (pH 6.3, 37°C, purified recombinant wild-type enzyme, substrate cholic acid); Mus musculus [Shimohira 2018]
- 74.1 µmol/min/mg (pH 6.3, 37°C, purified recombinant wild-type enzyme, substrate taurochenodeoxycholic acid); Mus musculus [Shimohira 2018]
- 8.72 µmol/min/mg (pH 6.3, 37°C, purified recombinant enzyme mutant H48N, substrate glycocholic acid); Mus musculus [Shimohira 2018]
- 854.4 µmol/min/mg (pH 5.5, 37°C, purified recombinant wild-type enzyme, substrate alpha-muricholic acid); Mus musculus [Feng 2017]
- 89.1 µmol/min/mg (pH 6.3, 37°C, purified recombinant wild-type enzyme, substrate glycocholic acid); Mus musculus [Shimohira 2018]
- 89.5 µmol/min/mg (pH 6.3, 37°C, purified recombinant wild-type enzyme, substrate taurocholic acid); Mus musculus [Shimohira 2018]

Function:
- critical role of His48 in mouse cytosolic sulfotransferase SULT2A8 for the 7alpha-hydroxyl sulfation of bile acids. SULT2A8 lacks a conservative catalytic His residue at position 99th. Residues, His48 and Leu99 are unique to the mouse SULT2A8, but not other SULTs in general. They are essential for the enzyme's 7-O-sulfating activity toward bile acids and the strict substrate specificity toward 7alpha-hydroxyl bile acids; Mus musculus [Shimohira 2018]
- evolution (full-length mL-STL cDNA has alternative exonic splicing variants and shares high amino acid sequence homology to the SULT2A family. The mL-STL gene belongs to the Sult2a family of a superfamily of cytosolic SULTs); Mus musculus [Feng 2017]
- malfunction (substitutions of the two amino acids His48 and Leu99, which might have occurred during the evolution of the mouse SULT2A8 gene, endow mouse SULT2A8 the capacity to catalyze the 7-O-sulfation of bile acids); Mus musculus [Shimohira 2018]
- malfunction (tamoxifen or raloxifene are linked to the development of cholestasis, and inhibit sulfotransferase 2A1 (SULT2A1)-catalyzed dehydroepiandrosterone (DHEA) sulfonation); Homo sapiens [Bansal 2019]
- physiological function (SULT2A8/mL-STL is a PPARalpha-regulated and 7alpha-hydroxylated bile acid-preferring cytosolic sulfotransferase, it is a liver-specific and male-dominant protein. PPARalpha modulates the homeostasis of bile acids during fasting being an essential regulator in bile acid biotransformation via sulfonation during fasting. The enzyme reveals a narrow sulfonating activity toward 7alpha-hydroxyl primary bile acids, including cholic acid, chenodeoxycholic acid, and alpha-muricholic acid, and thus may be the major hepatic bile acid sulfonating enzyme in mice); Mus musculus [Feng 2017]
- physiological function (Sult2a8 is a major hepatic bile acid sulfonating enzyme in mice); Mus musculus [Dawson 2017]
- physiological function (members of the cytosolic sulfotransferase (SULT) SULT2A subfamily are known to be critically involved in the homeostasis of steroids and bile acids. SULT2A8, a 7alpha-hydroxyl bile acid-preferring mouse SULT, has been identified as the major enzyme responsible for the mouse-specific 7-O-sulfation of bile acids); Mus musculus [Shimohira 2018]

Expression:
- SUlt2A8 is a PPARalpha-regulated gene; Mus musculus [Dawson 2017]
- liver mRNA expression profiles between wild-type mice and PPARalpha-null mice under fed or 72 h fasted states using the mRNA FDD analysis and isolated a 910 bp partial cDNA fragment. Fasting has a time-dependent inhibition on the mL-STL protein expression in the KO mice, but not significantly in the wild-type mice; Mus musculus [Feng 2017]
- down-regulated (Wy-14,643 treatment downregulates mL-STL expression in a time- and PPARalpha-dependent manner. Two weeks of Wy-14,643 treatment result in dramatic suppression of mLSTL mRNA and protein expressions in the wild-type, but not in KO, mice, suggesting that the downregulation is mediated through the activation of PPARalpha upon Wy-14,643 treatment); Mus musculus [Feng 2017]
- up-regulated (PPARalpha is required to sustain Sult2a8 expression during fasting); Mus musculus [Feng 2017]

Localisation:
- no activity in microsomes; Homo sapiens [Loeoef 1978]
- cytosol; Rattus norvegicus, Homo sapiens, Mesocricetus auratus, Macaca mulatta, Heterodontus portusjacksoni, Mus musculus [Chen 1977, Chen 1978, Loeoef 1978, Loeoef 1980, Chen 1981, Barnes 1982, Chen 1985, Barnes 1986, Kane 1991, Singer 1992, Macrides 1994, Obinata 1994, Stanley 2005, Senggunprai 2009, Kurogi 2011, Huang 2010, Shimohira 2018, Dawson 2017, Feng 2017, Bansal 2019]

Source tissue:
- no activity in kidney; Homo sapiens, Cavia porcellus [Loeoef 1978, Chen 1982]
- no detectable expression of mL-STL mRNA is found in other mouse tissues, including the stomach, small intestine, cecum, colon, kidney, heart, lung, spleen, brain, brown fat, white fat, smooth muscle, testis, and ovaries; Mus musculus [Feng 2017]
- not detectable in brain, lung, heart, spleen, intestinal mucosa or red blood cells; Rattus norvegicus [Chen 1977]
- adrenal cortex; Homo sapiens [Echchgadda 2007]
- adrenal gland; Mesocricetus auratus [Chen 1981]
- adrenal gland (high activity fetal, isoform SULT2A1); Homo sapiens [Stanley 2005]
- Caco-2 cell; Homo sapiens [Echchgadda 2007]
- Hep-G2 cell; Homo sapiens [Echchgadda 2007, Bansal 2019]
- hepatoma cell; Homo sapiens [Bansal 2019]
- intestine; Homo sapiens [Echchgadda 2007]
- kidney; Rattus norvegicus [Chen 1977, Chen 1978, Chen 1981]
- kidney (fetal, low activity, isoform SULT2A1); Homo sapiens [Stanley 2005]
- liver; Rattus norvegicus, Homo sapiens, Cavia porcellus, Sus scrofa, Oryctolagus cuniculus, Mesocricetus auratus, Macaca mulatta, Heterodontus portusjacksoni [Chen 1977, Chen 1978, Loeoef 1978, Loeoef 1980, Chen 1981, Barnes 1982, Chen 1982, Chen 1985, Barnes 1986, Kane 1991, Obinata 1992, Singer 1992, Macrides 1994, Obinata 1994, Chen 2005, Echchgadda 2007, Bansal 2019]
- liver (high activity in adult liver and low activity in fetal liver, isoform SULT2A1); Homo sapiens [Stanley 2005]
- liver (liver mRNA expression profiles between wild-type mice under fed or 72 h fasted states using the mRNA FDD analysis and isolated a 910 bp partial cDNA fragment); Mus musculus [Feng 2017]
- liver (the expression of Sult2a8 in male livers is higher compared to female livers); Mus musculus [Dawson 2017]
- small intestine; Mesocricetus auratus [Chen 1981]

Variants:
- H48N (site-directed mutagenesis, the mutant shows highly reduced activity compared to the wild-type enzyme); Mus musculus [Shimohira 2018]
- H48T (site-directed mutagenesis, inactive mutant); Mus musculus [Shimohira 2018]
- L99H (site-directed mutagenesis, the mutant shows reduced activity compared to the wild-type enzyme); Mus musculus [Shimohira 2018]

Subunits:
- x * 32295, sequence calculation, x * 33000, recombinant detagged enzyme, SDS-PAGE; Mus musculus [Shimohira 2018]
- x * 34000, SDS-PAGE, x * 33780, calculated from amino acid sequence; Homo sapiens [Huang 2010]

Molecular weight:
- 130000 Da; Rattus norvegicus [Chen 1981]
- 130000 Da (3 different peaks of bile salt sulfotransferase activity, major activity, gel filtration); Rattus norvegicus [Barnes 1982]
- 130000 Da (gel filtration); Rattus norvegicus [Chen 1977, Barnes 1982]
- 200000 Da (3 different peaks of bile salt sulfotransferase activity, active with glycochenodeoxycholate and glycolithocholate, gel filtration); Mesocricetus auratus [Barnes 1982]
- 30000 Da (SDS-PAGE); Macaca mulatta [Barnes 1986]
- 32000 Da (3 different peaks of bile salt sulfotransferase activity, glycochenodeoxycholate as substrate, gel filtration); Rattus norvegicus [Barnes 1982]
- 33780 Da (x * 34000, SDS-PAGE, x * 33780, calculated from amino acid sequence); Homo sapiens [Huang 2010]
- 34000 Da (x * 34000, SDS-PAGE, x * 33780, calculated from amino acid sequence); Homo sapiens [Huang 2010]
- 40000 Da (gel filtration); Heterodontus portusjacksoni [Macrides 1994]
- 45000 Da (3 different peaks of bile salt sulfotransferase activity, glycochenodeoxycholate as substrate, gel filtration); Mesocricetus auratus [Barnes 1982]
- 60000 Da (3 different peaks of bile salt sulfotransferase activity, glycolithocholate as substrate, gel filtration); Mesocricetus auratus [Barnes 1982]
- 64000 Da (3 different peaks of bile salt sulfotransferase activity, glycolithocholate as substrate, gel filtration); Rattus norvegicus [Barnes 1982]
- 65000 Da (gel filtration); Homo sapiens [Chen 1985]
- 67000 Da (gel filtration); Homo sapiens [Chen 1985]
- 68000 Da (gel filtration); Homo sapiens [Chen 1985]
- 76000 Da (gel filtration); Cavia porcellus [Chen 1982]
- 80000 Da (kidney enzyme, gel filtration); Rattus norvegicus [Chen 1978]

pH optimum:
- 5.5; Homo sapiens [Huang 2010]
- 5.5 (recombinant enzyme); Mus musculus [Feng 2017]
- 6.3 (assay at); Mus musculus [Shimohira 2018]
- 6.5; Rattus norvegicus, Homo sapiens, Heterodontus portusjacksoni [Chen 1977, Chen 1985, Macrides 1994]
- 6.8; Cavia porcellus [Chen 1982]
- 7; Macaca mulatta [Barnes 1986]
- 7.4 (assay at); Homo sapiens [Bansal 2019]
- 7.5-9; Homo sapiens [Loeoef 1978, Loeoef 1980]

pH range:
- 4-9 (a more than 10fold increase in enzyme activity is observed with increasing the pH from 4.0 to 5.5, while further increase in pH in 10 mM Tris-HCl buffer is associated with a decline in the enzyme activity); Homo sapiens [Huang 2010]
- 4-9 (more than a 10fold increase in SULT2A1 activity is observed with increasing the pH from 4.0 to 5.5, while a further increase in pH in 10 mM Tris-HCl buffer (up to pH 9-0) is associated with a 50% decline in the optimum enzyme activity); Homo sapiens [Huang 2010]
- 5-8 (little activity recorded at pH 5.0 and pH 8.0); Heterodontus portusjacksoni [Macrides 1994]
- 5.5-10.5 (50% maximum activity at pH 5.8 and pH 7.5); Homo sapiens [Chen 1985]
- 5.5-10.5 (55% of activity maximum at pH 5.5 and pH 10.5); Homo sapiens [Loeoef 1978]
- 6.5-9; Homo sapiens [Kurogi 2011]

Temperature optimum:
- 37 °C (assay at); Mus musculus, Homo sapiens [Shimohira 2018, Feng 2017, Bansal 2019]

pI:
- 5 (isoelectric focusing, 2 major bands with different pI values); Heterodontus portusjacksoni [Macrides 1994]
- 5.2 (isoelectric focusing electrophoresis); Homo sapiens [Chen 1985]
- 5.3; Rattus norvegicus [Chen 1981]
- 5.3 (isoelectric focusing electrophoresis, method originally described by Svensson, maintained at 0°C); Rattus norvegicus [Chen 1977]
- 5.3 (liver enzyme); Rattus norvegicus [Chen 1978]
- 5.4 (isoelectric focusing); Homo sapiens [Loeoef 1980]
- 5.6-5.9; Cavia porcellus [Chen 1982]
- 5.8 (kidney enzyme, isoelectric focusing); Rattus norvegicus [Chen 1978]
- 5.85-6.69 (isoelectric focusing, 2 major bands with different pI values); Heterodontus portusjacksoni [Macrides 1994]

Stability:
- freezing and thawing results in significant loss in activity, substantial stabilization with addition of sucrose; Cavia porcellus [Chen 1982]
- repeated freezing and thawing reduces activity considerably, addition of ethylene glycol preserves activity; Homo sapiens [Loeoef 1980]
- SULT2A1 activity is consistently higher using NaH2PO4 buffer in a pH range from 5.5 to 6.5; Homo sapiens [Huang 2010]
- SULT2A1 activity is consistently highest using NaH2PO4 buffer in a pH range from 5.5 to 6.5; Homo sapiens [Huang 2010]

References:
[Chen 1977] Chen, L.J.; Bolt, R.J.; Admirand, W.H. Enzymatic sulfation of bile salts. Partial purification and characterization of an enzyme from rat liver that catalyzes the sulfation of bile salts (1977), Biochim. Biophys. Acta, 480, 219-227.
[Chen 1978] Chen, L.J.; Imperato, T.J.; Bolt, R.J. Enzymatic sulfation of bile salts. II. Studies on bile salt sulfotranferase from rat kidney (1978), Biochim. Biophys. Acta, 522, 443-451.
[Loeoef 1978] Loeoef, L.; Wengle, B. Enzymatic sulphation of bile salts in human liver (1978), Biochim. Biophys. Acta, 530, 451-460.
[Loeoef 1980] Loeoef, L.; Hjerten, S. Partial purification of a human liver sulphotransferase active towards bile salts (1980), Biochim. Biophys. Acta, 617, 192-204.
[Chen 1981] Chen, L.J. Bile salt sulfotransferase (1981), Methods Enzymol., 77, 213-218.
[Barnes 1982] Barnes, S.; Spenney, J.G. Evidence for heterogeneity of hepatic bile salt sulfotransferases in female hamsters and rats (1982), Biochim. Biophys. Acta, 704, 353-360.
[Chen 1982] Chen, L.J. Bile salt sulfotransferase in guinea pig liver (1982), Biochim. Biophys. Acta, 717, 316-321.
[Chen 1985] Chen, L.J.; Segel, I.H. Purification and characterization of bile salt sulfotransferase from human liver (1985), Arch. Biochem. Biophys., 241, 371-379.
[Barnes 1986] Barnes, S.; Waldrop, R.; Crenshaw, J.; King, R.J.; Taylor, K.B. Evidence for an ordered reaction mechanism for bile salt:3phosphoadenosine-5-phosphosulfate:sulfotransferase from rhesus monkey liver that catalyzes the sulfation of the hepatotoxin glycolithocholate (1986), J. Lipid Res., 27, 1111-1123.
[Kane 1991] Kane, R.E.; Chen, L.J. Hepatic bile salt sulfotransferases in the rat: sulfation of 3beta-hydroxy-5-cholenoate during development (1991), J. Ped. Gastroent. Nutri., 12, 260-268.
[Obinata 1992] Obinata, K.; Carlstroem, K.; Hjelte, L.; Strandvik, B. The effect of essential fatty acid deficiency on hepatic bile salt sulfotransferase in rats (1992), J. Steroid Biochem. Mol. Biol., 42, 625-627.
[Singer 1992] Singer, S.S.; Dravis, D.; Henkels, K.; Trulzsch, D.V. Fatty acid binding protein inhibits glycolithocholate sulfation (1992), Biochem. Int., 27, 373-383.
[Macrides 1994] Macrides, T.A.; Faktor, D.A.; Kalafatis, N.; Amiet, R.G Enzymic sulfation of bile salts. Partial purification and characterization of an enzyme from the liver of the shark Heterodontus portusjacksoni that catalyzes the sulfation of the shark bile steroid 5beta-scymnol (1994), Comp. Biochem. Physiol. B, 107, 461-469.
[Obinata 1994] Obinata, K.; Nemeth, A.; Ellin, A.; Strandvik, B. Bile salt sulphotransferase activity in the liver of cholestatic infants (1994), Scand. J. Clin. Lab. Invest., 54, 285-290.
[Chen 2005] Chen, W.T.; Liu, M.C.; Yang, Y.S. Fluorometric assay for alcohol sulfotransferase (2005), Anal. Biochem., 339, 54-60.
[Stanley 2005] Stanley, E.L.; Hume, R.; Coughtrie, M.W.H. Expression profiling of human fetal cytosolic sulfotransferases involved in steroid and thyroid hormone metabolism and in detoxification (2005), Mol. Cell. Endocrinol., 240, 32-42.
[Echchgadda 2007] Echchgadda, I.; Song, C.S.; Oh, T.; Ahmed, M.; De La Cruz, I.J.; Chatterjee, B. The xenobiotic-sensing nuclear receptors pregnane X receptor, constitutive androstane receptor, and orphan nuclear receptor hepatocyte nuclear factor 4alpha in the regulation of human steroid-/bile acid-sulfotransferase (2007), Mol. Endocrinol., 21, 2099-2111.
[Senggunprai 2009] Senggunprai, L.; Yoshinari, K.; Yamazoe, Y. Inhibitory effects of kynurenic acid, a tryptophan metabolite, and its derivatives on cytosolic sulfotransferases (2009), Biochem. J., 422, 455-462.
[Kurogi 2011] Kurogi, K.; Krasowski, M.D.; Injeti, E.; Liu, M.Y.; Williams, F.E.; Sakakibara, Y.; Suiko, M.; Liu, M.C. A comparative study of the sulfation of bile acids and a bile alcohol by the Zebra danio (Danio rerio) and human cytosolic sulfotransferases (SULTs) (2011), J. Steroid Biochem. Mol. Biol., 127, 307-314.
[Huang 2010] Huang, J.; Bathena, S.P.; Tong, J.; Roth, M.; Hagenbuch, B.; Alnouti, Y. Kinetic analysis of bile acid sulfation by stably expressed human sulfotransferase 2A1 (SULT2A1) (2010), Xenobiotica, 40, 184-194.
[Shimohira 2018] Shimohira, T.; Kurogi, K.; Liu, M.C.; Suiko, M.; Sakakibara, Y. The critical role of His48 in mouse cytosolic sulfotransferase SULT2A8 for the 7alpha-hydroxyl sulfation of bile acids (2018), Biosci. Biotechnol. Biochem., 82, 1359-1365 .
[Dawson 2017] Dawson, P.; Setchell, K. Will the real bile acid sulfotransferase please stand up? Identification of Sult2a8 as a major hepatic bile acid sulfonating enzyme in mice1 (2017), J. Lipid Res., 58, 1033-1035 .
[Feng 2017] Feng, L.; Yuen, Y.L.; Xu, J.; Liu, X.; Chan, M.Y.; Wang, K.; Fong, W.P.; Cheung, W.T.; Lee, S.S. Identification and characterization of a novel PPARalpha-regulated and 7alpha-hydroxyl bile acid-preferring cytosolic sulfotransferase mL-STL (Sult2a8) (2017), J. Lipid Res., 58, 1114-1131 .
[Bansal 2019] Bansal, S.; Lau, A.J. Inhibition of human sulfotransferase 2A1-catalyzed sulfonation of lithocholic acid, glycolithocholic acid, and taurolithocholic acid by selective estrogen receptor modulators and various analogs and metabolites (2019), J. Pharmacol. Exp. Ther., 369, 389-405 .